Automatic matches of the figure's words to Homo sapiens gene names (unchecked): CDK4, CCND1, CDK2, CDH2, CDH1

Caption: The mechanistic approach of polydatin (PD) activity in terminating cell cycle in cervical cancer cells. PD causes the downregulation of the c-Myc gene, which alters two mechanisms involved in cervical cancer. PD causes upregulation of p21 and p27, and also induces repression of CDK4 and cyclin D1 as well as CDK2 and cyclin E1; their dysregulation ultimately terminates the G0/G1 phase of the cell cycle. In the second pathway, PD causes Snail and Slug expressions, leading to upregulation of E-cadherin expression and downregulation of N-cadherin, and thus impairing cell metastasis in cervical cancer.
Paper: Uncovering the Anticancer Potential of Polydatin: A Mechanistic Insight. Muhammad Ajmal Shah, et al. Molecules. 2022 Nov;27(21):7175. PMC9656535, F5
Pathway figure: Uncovering the Anticancer Potential of Polydatin: A Mechanistic Insight
